Organism: Desulfovibrio salexigens DSM 2638
Source: RegPrecise 3
Regulator type: Transcription factor
Size: 2 genes in 1 operons
Method: comparative genomics reconstruction; positions are relative to the first gene's start codon

Regulated operons:
Operon cooS-cooC
  Site: TGTCGGGTACCCGACA at -107 (score 5)
  cooS (Desal_2508): Carbon monoxide dehydrogenase CooS subunit (EC 1.2.99.2)
  cooC (Desal_2507): CO dehydrogenase accessory protein CooC (nickel insertion)

Regulon: CooA regulon
Biological process: Carbon monoxide utilization
Regulator family: CRP
Regulator locus tag: Desal_2509
Regulog: CooA - Desulfovibrionales
